Subunit: S100A10
Organism: Homo sapiens

Complexes listed under this subunit:
S100A10 x2 [PDB; PDB:1a4p]
S100A10 x2, AHNAK x2 [PDB; PDB:4hrg]